Organism: Pseudomonas aeruginosa LESB58
EC: 3.1.3.11
Copies in the complex: 4

Reactions catalysed:
Fructose 6-phosphate + Phosphate => Fructose 1,6-bisphosphate + Water

Enzyme or complex: Fructose-1,6-bisphosphatase 1 (Fructose-1,6-bisphosphatase class 1, fbp, UniProt B7V3K3)